30-hydroxycycloartenol (cpd23637) in ModelSEED biochemistry

formula C30H50O2, charge 0, mass 442.0; SMILES CC(C)=CCC[C@@H](C)[C@H]1CC[C@@]2(C)[C@@H]3CC[C@@H]4C5(CC[C@H](O)[C@@]4(C)CO)CC35CC[C@]12C; InChIKey UTTLWQMTEWKFNX-XWLPYIGKSA-N

Synonyms: (3beta,4alpha)-9,19-cyclolanost-24-ene-3,28-diol; 4alpha-hydroxymethyl,4beta,14alpha-dimethyl-9beta,19-cyclo-5alpha-cholest-24-en-3beta-ol; 9,19-cyclolanost-24-ene-3,28-diol, (3beta,4alpha)-

MetaCyc CPD-12916

Formed in:
- NADH + O2 + H+ + Cycloartenol + FERRICYTOCHROME-B5 <=> H2O + NAD + 30-hydroxycycloartenol + FERROCYTOCHROME-B5 (rxn22256, EC 1.14.13.-)
- O2 + 2 H+ + Cycloartenol + 2 FERROCYTOCHROME-B5 <=> H2O + 30-hydroxycycloartenol + 2 FERRICYTOCHROME-B5 (rxn46533)
Consumed in:
- NADH + O2 + H+ + 30-hydroxycycloartenol + FERRICYTOCHROME-B5 <=> 2 H2O + NAD + 4alpha-formyl,4beta,14alpha-dimethyl-9beta,19-cyclo-5alpha-cholest-24-en-3beta-ol + FERROCYTOCHROME-B5 (rxn22257, EC 1.14.13.-)
- O2 + 2 H+ + 30-hydroxycycloartenol + 2 FERROCYTOCHROME-B5 <=> 2 H2O + 4alpha-formyl,4beta,14alpha-dimethyl-9beta,19-cyclo-5alpha-cholest-24-en-3beta-ol + 2 FERRICYTOCHROME-B5 (rxn48242)